EC 4.6.1.12: 2-C-methyl-D-erythritol 2,4-cyclodiphosphate synthase (BRENDA) (part 2 of 2)
Reaction: 2-phospho-4-(cytidine 5'-diphospho)-2-C-methyl-D-erythritol = 2-C-methyl-D-erythritol 2,4-cyclodiphosphate + CMP

IC50 (continued):
- 0.06 mM for (+)-(S)-ethyl (2Z)-5-(1-benzofuran-2-yl)-2-(3,5-dibromo-4-hydroxybenzylidene)-7-methyl-3-oxo-2,3-dihydro-5H-[1,3]thiazolo[3,2-a]pyrimidine-6-carboxylate (photometric assay, in 100 mm Tris-HCl buffer, pH 8.0, 0.4 mM NADH, 1 mM ATP, 1 mM phosphoenolpyruvate, 10 mM MgCl2, 0.02 U of IspF protein, 0.5 U of CMP kinase, 0.5 U of pyruvate kinase, and 0.5 U of lactate dehydrogenase, at 22°C); Escherichia coli [Geist 2010]
- 0.065 mM for (+/-)-(2Z)-2-(3,5-dibromo-4-hydroxybenzylidene)-5,7-dimethyl-3-oxo-2,3-dihydro-5H-[1,3]thiazolo[3,2-a]pyrimidine-6-carboxylic acid (photometric assay, in 100 mm Tris-HCl buffer, pH 8.0, 0.4 mM NADH, 1 mM ATP, 1 mM phosphoenolpyruvate, 10 mM MgCl2, 0.02 U of IspF protein, 0.5 U of CMP kinase, 0.5 U of pyruvate kinase, and 0.5 U of lactate dehydrogenase, at 22°C); Mycobacterium tuberculosis [Geist 2010]
- 0.069 mM for (+/-)-(2Z)-2-(3,5-dibromo-4-hydroxybenzylidene)-5,7-dimethyl-3-oxo-2,3-dihydro-5H-[1,3]thiazolo[3,2-a]pyrimidine-6-carboxylic acid (photometric assay, in 100 mm Tris-HCl buffer, pH 8.0, 0.4 mM NADH, 1 mM ATP, 1 mM phosphoenolpyruvate, 10 mM MgCl2, 0.02 U of IspF protein, 0.5 U of CMP kinase, 0.5 U of pyruvate kinase, and 0.5 U of lactate dehydrogenase, at 22°C); Arabidopsis thaliana [Geist 2010]
- 0.069 mM for (+/-)-benzyl (2Z)-2-(3,5-dibromo-4-hydroxybenzylidene)-7-methyl-3-oxo-5-(2-thienyl)-2,3-dihydro-5H-[1,3]thiazolo[3,2-a]pyrimidine-6-carboxylate (photometric assay, in 100 mm Tris-HCl buffer, pH 8.0, 0.4 mM NADH, 1 mM ATP, 1 mM phosphoenolpyruvate, 10 mM MgCl2, 0.02 U of IspF protein, 0.5 U of CMP kinase, 0.5 U of pyruvate kinase, and 0.5 U of lactate dehydrogenase, at 22°C); Escherichia coli [Geist 2010]
- 0.077 mM for (+/-)-(2Z)-2-(3,5-dibromo-4-hydroxybenzylidene)-7-methyl-3-oxo-5-(2-thienyl)-2,3-dihydro-5H-[1,3]thiazolo[3,2-a]pyrimidine-6-carboxylic acid (photometric assay, in 100 mm Tris-HCl buffer, pH 8.0, 0.4 mM NADH, 1 mM ATP, 1 mM phosphoenolpyruvate, 10 mM MgCl2, 0.02 U of IspF protein, 0.5 U of CMP kinase, 0.5 U of pyruvate kinase, and 0.5 U of lactate dehydrogenase, at 22°C); Arabidopsis thaliana [Geist 2010]
- 0.087 mM for (+/-)-(2Z)-2-(3,5-dibromo-4-hydroxybenzylidene)-7-methyl-3-oxo-5-(2-thienyl)-2,3-dihydro-5H-[1,3]thiazolo[3,2-a]pyrimidine-6-carboxylic acid (photometric assay, in 100 mm Tris-HCl buffer, pH 8.0, 0.4 mM NADH, 1 mM ATP, 1 mM phosphoenolpyruvate, 10 mM MgCl2, 0.02 U of IspF protein, 0.5 U of CMP kinase, 0.5 U of pyruvate kinase, and 0.5 U of lactate dehydrogenase, at 22°C); Plasmodium falciparum [Geist 2010]
- 0.089 mM for (+/-)-ethyl (2Z)-2-(3,5-difluoro-4-hydroxybenzylidene)-7-methyl-3-oxo-5-(2-thienyl)-2,3-dihydro-5H-[1,3]thiazolo[3,2-a]pyrimidine-6-carboxylate (photometric assay, in 100 mm Tris-HCl buffer, pH 8.0, 0.4 mM NADH, 1 mM ATP, 1 mM phosphoenolpyruvate, 10 mM MgCl2, 0.02 U of IspF protein, 0.5 U of CMP kinase, 0.5 U of pyruvate kinase, and 0.5 U of lactate dehydrogenase, at 22°C); Plasmodium falciparum [Geist 2010]
- 0.102 mM for (+/-)-ethyl (2Z)-2-(3,5-difluoro-4-hydroxybenzylidene)-7-methyl-3-oxo-5-(2-thienyl)-2,3-dihydro-5H-[1,3]thiazolo[3,2-a]pyrimidine-6-carboxylate (photometric assay, in 100 mm Tris-HCl buffer, pH 8.0, 0.4 mM NADH, 1 mM ATP, 1 mM phosphoenolpyruvate, 10 mM MgCl2, 0.02 U of IspF protein, 0.5 U of CMP kinase, 0.5 U of pyruvate kinase, and 0.5 U of lactate dehydrogenase, at 22°C); Arabidopsis thaliana [Geist 2010]
- 0.125 mM for (+/-)-ethyl (2Z)-2-(3-bromo-4-hydroxybenzylidene)-7-methyl-3-oxo-5-(2-thienyl)-2,3-dihydro-5H-[1,3]thiazolo[3,2-a]pyrimidine-6-carboxylate (photometric assay, in 100 mm Tris-HCl buffer, pH 8.0, 0.4 mM NADH, 1 mM ATP, 1 mM phosphoenolpyruvate, 10 mM MgCl2, 0.02 U of IspF protein, 0.5 U of CMP kinase, 0.5 U of pyruvate kinase, and 0.5 U of lactate dehydrogenase, at 22°C); Mycobacterium tuberculosis [Geist 2010]
- 0.13 mM for (+/-)-ethyl (2Z)-2-(3-bromo-4-hydroxybenzylidene)-7-methyl-3-oxo-5-(2-thienyl)-2,3-dihydro-5H-[1,3]thiazolo[3,2-a]pyrimidine-6-carboxylate (photometric assay, in 100 mm Tris-HCl buffer, pH 8.0, 0.4 mM NADH, 1 mM ATP, 1 mM phosphoenolpyruvate, 10 mM MgCl2, 0.02 U of IspF protein, 0.5 U of CMP kinase, 0.5 U of pyruvate kinase, and 0.5 U of lactate dehydrogenase, at 22°C); Arabidopsis thaliana [Geist 2010]
- 0.141 mM for (+/-)-(2Z)-2-(3,5-dibromo-4-hydroxybenzylidene)-7-methyl-3-oxo-5-(2-thienyl)-2,3-dihydro-5H-[1,3]thiazolo[3,2-a]pyrimidine-6-carboxylic acid (photometric assay, in 100 mm Tris-HCl buffer, pH 8.0, 0.4 mM NADH, 1 mM ATP, 1 mM phosphoenolpyruvate, 10 mM MgCl2, 0.02 U of IspF protein, 0.5 U of CMP kinase, 0.5 U of pyruvate kinase, and 0.5 U of lactate dehydrogenase, at 22°C); Mycobacterium tuberculosis [Geist 2010]
- 0.192 mM for (+/-)-(2Z)-2-(3,5-dibromo-4-hydroxybenzylidene)-5,7-dimethyl-3-oxo-2,3-dihydro-5H-[1,3]thiazolo[3,2-a]pyrimidine-6-carboxylic acid (photometric assay, in 100 mm Tris-HCl buffer, pH 8.0, 0.4 mM NADH, 1 mM ATP, 1 mM phosphoenolpyruvate, 10 mM MgCl2, 0.02 U of IspF protein, 0.5 U of CMP kinase, 0.5 U of pyruvate kinase, and 0.5 U of lactate dehydrogenase, at 22°C); Escherichia coli [Geist 2010]
- 0.208 mM for (+/-)-ethyl (2Z)-2-(3-bromo-4-hydroxybenzylidene)-7-methyl-3-oxo-5-(2-thienyl)-2,3-dihydro-5H-[1,3]thiazolo[3,2-a]pyrimidine-6-carboxylate (photometric assay, in 100 mm Tris-HCl buffer, pH 8.0, 0.4 mM NADH, 1 mM ATP, 1 mM phosphoenolpyruvate, 10 mM MgCl2, 0.02 U of IspF protein, 0.5 U of CMP kinase, 0.5 U of pyruvate kinase, and 0.5 U of lactate dehydrogenase, at 22°C); Plasmodium falciparum [Geist 2010]
- 0.212 mM for (+/-)-ethyl (2Z)-2-(3-bromo-4-hydroxybenzylidene)-7-methyl-3-oxo-5-(2-thienyl)-2,3-dihydro-5H-[1,3]thiazolo[3,2-a]pyrimidine-6-carboxylate (photometric assay, in 100 mm Tris-HCl buffer, pH 8.0, 0.4 mM NADH, 1 mM ATP, 1 mM phosphoenolpyruvate, 10 mM MgCl2, 0.02 U of IspF protein, 0.5 U of CMP kinase, 0.5 U of pyruvate kinase, and 0.5 U of lactate dehydrogenase, at 22°C); Escherichia coli [Geist 2010]
- 0.223 mM for (+/-)-(2Z)-2-(3,5-dibromo-4-hydroxybenzylidene)-7-methyl-3-oxo-5-(2-thienyl)-2,3-dihydro-5H-[1,3]thiazolo[3,2-a]pyrimidine-6-carboxylic acid (photometric assay, in 100 mm Tris-HCl buffer, pH 8.0, 0.4 mM NADH, 1 mM ATP, 1 mM phosphoenolpyruvate, 10 mM MgCl2, 0.02 U of IspF protein, 0.5 U of CMP kinase, 0.5 U of pyruvate kinase, and 0.5 U of lactate dehydrogenase, at 22°C); Escherichia coli [Geist 2010]
- 0.3 mM for (+/-)-benzyl 6-methyl-4-(2-thienyl)-2-thioxo-1,2,3,4-tetra-hydropyrimidine-5-carboxylate (photometric assay, in 100 mm Tris-HCl buffer, pH 8.0, 0.4 mM NADH, 1 mM ATP, 1 mM phosphoenolpyruvate, 10 mM MgCl2, 0.02 U of IspF protein, 0.5 U of CMP kinase, 0.5 U of pyruvate kinase, and 0.5 U of lactate dehydrogenase, at 22°C); Mycobacterium tuberculosis, Plasmodium falciparum, Arabidopsis thaliana [Geist 2010]
- 0.3 mM for (+/-)-ethyl (2Z)-2-(3,5-difluoro-4-hydroxybenzylidene)-7-methyl-3-oxo-5-(2-thienyl)-2,3-dihydro-5H-[1,3]thiazolo[3,2-a]pyrimidine-6-carboxylate (photometric assay, in 100 mm Tris-HCl buffer, pH 8.0, 0.4 mM NADH, 1 mM ATP, 1 mM phosphoenolpyruvate, 10 mM MgCl2, 0.02 U of IspF protein, 0.5 U of CMP kinase, 0.5 U of pyruvate kinase, and 0.5 U of lactate dehydrogenase, at 22°C); Escherichia coli [Geist 2010]
- 0.3 mM for (+/-)-ethyl (2Z)-2-(4-hydroxybenzylidene)-7-methyl-3-oxo-5-(2-thienyl)-2,3-dihydro-5H-[1,3]thiazolo[3,2-a]pyrimidine-6-carboxylate (photometric assay, in 100 mm Tris-HCl buffer, pH 8.0, 0.4 mM NADH, 1 mM ATP, 1 mM phosphoenolpyruvate, 10 mM MgCl2, 0.02 U of IspF protein, 0.5 U of CMP kinase, 0.5 U of pyruvate kinase, and 0.5 U of lactate dehydrogenase, at 22°C); Escherichia coli, Mycobacterium tuberculosis, Plasmodium falciparum, Arabidopsis thaliana [Geist 2010]
- 0.3 mM for (+/-)-ethyl (2Z)-2-(4-methoxybenzylidene)-7-methyl-3-oxo-5-(2-thienyl)-2,3-dihydro-5H-[1,3]thiazolo[3,2-a]pyrimidine-6-carboxylate (photometric assay, in 100 mm Tris-HCl buffer, pH 8.0, 0.4 mM NADH, 1 mM ATP, 1 mM phosphoenolpyruvate, 10 mM MgCl2, 0.02 U of IspF protein, 0.5 U of CMP kinase, 0.5 U of pyruvate kinase, and 0.5 U of lactate dehydrogenase, at 22°C); Mycobacterium tuberculosis, Plasmodium falciparum, Arabidopsis thaliana [Geist 2010]
- 0.3 mM for (+/-)-ethyl (2Z)-2-[4-(acetyloxy)-3,5-dibromobenzylidene]-5-(1-benzofuran-2-yl)-7-methyl-3-oxo-2,3-dihydro-5H-[1,3]thiazolo-[3,2-a]pyrimidine-6-carboxylate (photometric assay, in 100 mm Tris-HCl buffer, pH 8.0, 0.4 mM NADH, 1 mM ATP, 1 mM phosphoenolpyruvate, 10 mM MgCl2, 0.02 U of IspF protein, 0.5 U of CMP kinase, 0.5 U of pyruvate kinase, and 0.5 U of lactate dehydrogenase, at 22°C); Escherichia coli, Mycobacterium tuberculosis, Plasmodium falciparum, Arabidopsis thaliana [Geist 2010]
- 0.3 mM for (+/-)-ethyl 4-(4-methoxyphenyl)-6-methyl-2-thioxo-1,2,3,4-tetrahydro-pyrimidine-5-carboxylate (photometric assay, in 100 mm Tris-HCl buffer, pH 8.0, 0.4 mM NADH, 1 mM ATP, 1 mM phosphoenolpyruvate, 10 mM MgCl2, 0.02 U of IspF protein, 0.5 U of CMP kinase, 0.5 U of pyruvate kinase, and 0.5 U of lactate dehydrogenase, at 22°C); Mycobacterium tuberculosis, Plasmodium falciparum, Arabidopsis thaliana [Geist 2010]
- 0.322 mM for (+/-)-ethyl (2Z)-2-(3,5-difluoro-4-hydroxybenzylidene)-7-methyl-3-oxo-5-(2-thienyl)-2,3-dihydro-5H-[1,3]thiazolo[3,2-a]pyrimidine-6-carboxylate (photometric assay, in 100 mm Tris-HCl buffer, pH 8.0, 0.4 mM NADH, 1 mM ATP, 1 mM phosphoenolpyruvate, 10 mM MgCl2, 0.02 U of IspF protein, 0.5 U of CMP kinase, 0.5 U of pyruvate kinase, and 0.5 U of lactate dehydrogenase, at 22°C); Mycobacterium tuberculosis [Geist 2010]
- 0.45 mM for N-([4-[(4-amino-2-oxopyrimidin-1(2H)-yl)methyl]-1-naphthyl]methyl)benzamide; Escherichia coli [Baumgartner 2007]
- 0.49 mM for N-[4-[(6-aminopyridin-3-yl)amino]-3-methylbenzyl]-4-(trifluoromethyl)benzamide; Escherichia coli [Baumgartner 2007]
- 0.54 mM for N-([4-[(4-amino-2-oxopyrimidin-1(2H)-yl)methyl]-1-naphthyl]methyl)-4-chlorobenzamide; Escherichia coli [Baumgartner 2007]

KM:
- 0.252 mM for 4-diphosphocytidyl-2C-methyl-D-erythritol (pH 7.0, 27°C); Plasmodium falciparum [Rohdich 2001]
- 0.41 mM for 2-phospho-4-(cytidine 5'-diphospho)-2-C-methyl-D-erythritol; Escherichia coli [Geist 2010]
- 0.483 mM for 2-phospho-4-(cytidine 5'-diphospho)-2-C-methyl-D-erythritol; Arabidopsis thaliana [Geist 2010]
- 2 mM for 2-phospho-4-(cytidine 5'-diphospho)-2-C-methyl-D-erythritol; Mycobacterium tuberculosis [Geist 2010]

kcat:
- 1.8 s-1 for 2-phospho-4-(cytidine 5'-diphospho)-2-C-methyl-D-erythritol; Mycobacterium tuberculosis [Geist 2010]
- 2.5 s-1 for 2-phospho-4-(cytidine 5'-diphospho)-2-C-methyl-D-erythritol; Arabidopsis thaliana [Geist 2010]
- 2.7 s-1 for 2-phospho-4-(cytidine 5'-diphospho)-2-C-methyl-D-erythritol; Escherichia coli [Geist 2010]

Specific activity:
- 0.75 µmol/min/mg; Plasmodium falciparum [Rohdich 2001]

Function:
- physiological function (involved in terpenoid metabolism); Vitis vinifera x Vitis vinifera, Vitis vinifera x Vitis riparia [Battilana 2009]
- physiological function (is involved in the taxol precursor biosynthesis. Escherichia coli harboring both of the plasmids, pAC-BETA and pTrc or pTrcTmMECPS or pTrcAtMECPS can grow well, while Escherichia coli without exogenous plasmid or harboring either of the plasmids can not grow); Taxus x media [Liu 2009]
- physiological function (the enzyme contributes to the production of primary (chlorophylls and carotenoids) isoprenoid end-products in chloroplasts); Brassica rapa [Jung 2012]

Expression:
- abscisic acid does not modulate enzyme expression; Stevia rebaudiana [Kumar 2012]
- down-regulated (at 4°C, the enzyme expression is down-regulated at 0.05-0.1 mM indole 3-acetic acid. Methyl jasmonate and kinetin down-regulate the expression at 2 h and onwards); Stevia rebaudiana [Kumar 2012]
- up-regulated (enzyme expression in seedlings treated with abscisic acid, H2O2 and drought is higher than in control seedlings); Brassica rapa [Jung 2012]
- up-regulated (enzyme expression is higher in response to light as compared to plants kept under dark.The enzyme also exhibits a gradual up-regulation up to 6 h in response to gibberellic acid treatment); Stevia rebaudiana [Kumar 2012]
- up-regulated (enzyme expression is up-regulated by exogenous elicitors including 0.1 mM methyl jasmonate, acetyl salicylic acid, absisic acid, and UV light); Rauvolfia verticillata [Zheng 2011]
- up-regulated (expression of genes encoding 1-deoxy-D-xylulose 5-phosphate synthase (DXS), 1-deoxy-D-xylulose 5-phosphate reductoisomerase (DXR) and 2-C-methyl-D-erytrithol 2,4-cyclodiphosphate synthase (MDS) is upregulated in plants inoculated with arbuscular mycorrhizal fungi. Presence of Zn and Mn is required from the expresssion of MDS, their enhanced uptake in inoculated plants could be responsible for the increased transcription of MDS.); Stevia rebaudiana [Mandal 2015]
- up-regulated (higher expression levels in tender barks and leaves than that in roots and stems); Taxus x media [Liu 2009]

Localisation:
- chloroplast; Brassica rapa [Jung 2012]

Source tissue:
- bark (tender bark, highest level); Taxus x media [Liu 2009]
- flower (highest expression); Rauvolfia verticillata [Zheng 2011]
- fruit; Rauvolfia verticillata [Zheng 2011]
- latex (extremely low expression in latex); Hevea brasiliensis [Sando 2008]
- leaf; Brassica rapa, Rauvolfia verticillata [Jung 2012, Zheng 2011]
- leaf (highest expression in leaves); Hevea brasiliensis [Sando 2008]
- leaf (highest level); Taxus x media [Liu 2009]
- leaf (strong expression); Cephalotaxus harringtonia [Chen 2008]
- petal (2fold higher expression in petals than in leaves); Brassica rapa [Jung 2012]
- root; Rauvolfia verticillata [Zheng 2011]
- root (middle level); Taxus x media [Liu 2009]
- root (strong expression); Cephalotaxus harringtonia [Chen 2008]
- seedling; Brassica rapa [Jung 2012]
- stem; Rauvolfia verticillata, Stevia rebaudiana [Zheng 2011, Mandal 2015]
- stem (lowestlevel); Taxus x media [Liu 2009]
- stem (weak expression); Cephalotaxus harringtonia [Chen 2008]

Variants:
- Arabidopsis enzyme null mutants are albino lethal. Chloroplasts of mutants are filled with vesicles instead of thylakoids. Expression of enzyme in Escherichia coli can rescue the lethal phenotype of an Escherichia coli ispF mutant; Arabidopsis thaliana [Hsieh 2006]
- Arg142Met, Glu144Leu (dual mutation with little influence on both the overall structure and the detail in the active site); Escherichia coli [Sgraja 2005]

Subunits:
- a protein complex assembly of 2-C-methyl-D-erythritol-4-phosphatecytidyltransferase (IspD), CDPME kinase (IspE) and IspF, which catalyze three consecutive steps, is not detectable; Bacillus subtilis [Liu 2018]
- bifunctional 4-diphosphocytidyl-2C-methyl-D-erythritol synthase/2C-methyl-D-erythritol 2,4-cyclodiphosphate synthase enzyme associates in solution with 4-diphosphocytidyl-2C-methyl-D-erythritol kinase, i.e. ispE protein. No evidence for substrate channeling during the three enzymes subsequent catalytic reactions; Agrobacterium tumefaciens [Lherbet 2006]
- complex formation of IspDF with 4-diphosphocytidyl-2C-methyl-D-erythritol kinase is observed in solution; Agrobacterium tumefaciens [Gabrielsen 2004]
- the monofunctional enzyme 2C-methyl-D-erythritol-4-phosphate cytidyltransferase and 2C-methyl-D-erythritol-2,4-cyclodiphosphate synthase shows physical association; Escherichia coli [Gabrielsen 2004]
- x * 17000, SDS-PAGE; Escherichia coli [Herz 2000]
- x * 21348, electrospray mass spectrometry; Plasmodium falciparum [Rohdich 2001]
- x * 24800, calculated from amino acid sequence; Stevia rebaudiana [Kumar 2012]
- x * 25400, calculated from amino acid sequence; Rauvolfia verticillata [Zheng 2011]
- x * 26100, calculated; Taxus x media [Jin 2006]
- x * 26100, calculated from sequence; Taxus x media [Liu 2009]
- hexamer (complex formation of IspDF with 4-diphosphocytidyl-2C-methyl-D-erythritol kinase is observed in solution); Campylobacter jejuni [Gabrielsen 2004]
- trimer; Escherichia coli [Steinbacher 2002, Kemp 2002]
- trimer (3 * 17300); Shewanella oneidensis [Ni 2004]
- trimer (homotrimeric quarternary structure built around a central hydrophobic cavity and three externally facing active sites); Escherichia coli [Richard 2002]

Molecular weight:
- 17000 Da (gel filtration); Mycobacterium tuberculosis [Geist 2010]
- 17000 Da (x * 17000, SDS-PAGE); Escherichia coli [Herz 2000]
- 17300 Da (3 * 17300); Shewanella oneidensis [Ni 2004]
- 18260 Da (mass spectrometry); Arabidopsis thaliana [Geist 2010]
- 19300 Da (calculated from amino acid sequence after removal of 59 N-terminal amino acids comprising a chloroplast transit peptide); Ginkgo biloba [Kim 2006]
- 21348 Da (x * 21348, electrospray mass spectrometry); Plasmodium falciparum [Rohdich 2001]
- 24800 Da (x * 24800, calculated from amino acid sequence); Stevia rebaudiana [Kumar 2012]
- 25400 Da (x * 25400, calculated from amino acid sequence); Rauvolfia verticillata [Zheng 2011]
- 26030 Da (calculated from amino acid sequence, including a N-terminal chloroplast transit peptide); Ginkgo biloba [Kim 2006]
- 26100 Da (sequence analysis); Taxus x media [Liu 2009]
- 26100 Da (x * 26100, calculated); Taxus x media [Jin 2006]
- 26670 Da (calculated from amino acid sequence); Cephalotaxus harringtonia [Chen 2008]

pH optimum:
- 6; Arabidopsis thaliana [Geist 2010]
- 7; Plasmodium falciparum [Rohdich 2001]

pI:
- 6.47 (calculated); Ginkgo biloba [Kim 2006]
- 8.22 (sequence analysis); Taxus x media [Liu 2009]
- 8.3 (calculated from amino acid sequence); Rauvolfia verticillata [Zheng 2011]
- 8.4 (calculated from amino acid sequence); Stevia rebaudiana [Kumar 2012]
- 9 (calculated); Taxus x media [Jin 2006]
- 9.4 (calculated from amino acid sequence); Cephalotaxus harringtonia [Chen 2008]

Crystal structure:
- 3.1 A resolution crystal structure of the Met142/Leu144 mutant; Escherichia coli [Sgraja 2005]
- computational model of binding of inhibitor N-[4-[(6-aminopyridin-3-yl)amino]-3-methylbenzyl]-4-(trifluoromethyl)benzamide in the active site; Escherichia coli [Baumgartner 2007]
- crystals grow in space group P4(1)2(1)2 from polyethylene glycol using the hanging-drop method; Thermus thermophilus [Kishida 2003]
- hanging drop vapor diffusion method; Haemophilus influenzae [Lehmann 2002]
- hanging drop vapor diffusion method, crystal structure of IspDF, a bifunctional methylerythritol 4-phosphate cytidyltransferase methylerythritol 2,4-cyclodidiphosphate synthase; Campylobacter jejuni [Gabrielsen 2004]
- hanging-drop vapour diffusion method, X-ray crystal structures refined to 2.8 A resolution. The first structure contains a bound Mn2+ cation and the second structure contains CMP, 2-C-methyl-D-erythritol-2,4-cyclodiphosphate, and Mn2+; Escherichia coli [Richard 2002]
- high-resolution structure, 16 A, of the enzyme in absence of substrate in the active site. Optimized crystals are obtained at a protein concentration of 35 mg/ml in a solution containing 4 M sodium formate and 5% glycerol. The crystals grow to avarage dimensions of 0.4 * 0.3 * 0.3 mM within a week; Shewanella oneidensis [Ni 2004]
- in complex with cytidine 5-monophosphate, at 2.3 A resolution. In contrast to bacterial enzymes, the cavity of Arabidopsis thaliana structure is unsuited for binding a diphosphate moiety; Arabidopsis thaliana [Calisto 2007]
- IspF-CDP complex, to 1.8 A resolution. IspF in complex with compound 6b, to 3.1 A resolution, belongs to space group I213 with unit cell parameter a = 144 A. IspF in complex with compound 7, to 2.7 A resolution, belongs to space group I213 with unit cell parameter a = 144.5 A. IspF in complex with cytosine arabinoside monophosphate, to 2.1 A resolution, belongs to space group P21 with unit cell parameters a = 88.8 A, b = 54.2 A, c = 118.4 A, beta = 95°. IspF in complex with 5-fluorocytidine, to 2.5 A resolution, belongs to space group C2 with unit cell parameters a = 104.68 A, b = 54.83 A, c = 88.51 A, beta = 99.66°. IspF in complex with cidofovir, to 2.8 A resolution, belongs to space group I213 with unit cell parameter a = 145.68 A; Escherichia coli [Ramsden 2009]
- structures of native IspF and in complex with CMP, to 1.99 A resolution; Bacillus subtilis [Liu 2018]
- vapor-diffusion hanging drop method, crystal structure of the zinc enzyme in complex with cytidine 5'-diphosphate and Mn2+ is determined to 1.8 A resolution; Escherichia coli [Kemp 2002]

Cloning:
- a 339 bp core fragment and full-length DNA of MECPS amplified and subcloned into pGEM T-easy vector. Escherichia coli harboring both of the plasmids, pAC-BETA and pTrc or pTrcTmMECPS or pTrcAtMECPS; Taxus x media [Liu 2009]
- amplification product digested with BamHI and PstI and ligated into plasmid pQE30, expressed in Escherichia coli strain XL1-Blue; Mycobacterium tuberculosis [Geist 2010]
- cloned into pET17b for expression of the native polypeptide in Escherichia coli strain BL21; Haemophilus influenzae [Lehmann 2002]
- expressed in Escherichia coli; Hevea brasiliensis [Sando 2008]
- expressed in Escherichia coli strain BL21 (DE3); Escherichia coli [Ramsden 2009]
- expressed in Escherichia coli strain EB370; Stevia rebaudiana [Kumar 2012]
- expression in Escherichia coli; Plasmodium falciparum [Rohdich 2001]
- expression in Escherichia coli strain NMW26 and Arabidopsis thaliana; Ginkgo biloba [Kim 2006]
- final amplification product digested with the restriction endonucleases BamHI and SalI and cloned into plasmid pQE30, expressed in Escherichia coli strain XL1-Blue; Arabidopsis thaliana [Geist 2010]

Purification:
- by metal chelation chromatography; Mycobacterium tuberculosis [Geist 2010]
- by metal chelation chromatography, more than 95% pure; Arabidopsis thaliana [Geist 2010]

Application:
- analysis (high-throughput method for the screening of 2C-methyl-D-erythritol synthase, IspC protein, 4-diphosphocytidyl-2C-methyl-D-erythritol synthase, IspD protein, 4-diphosphocytidyl-2C-methyl-D-erythritol kinase, IspE protein, and 2C-methyl-D-erythritol 2,4-cyclodiphosphate synthase, IspF protein, against large compound libraries); Plasmodium sp. [Illarionova 2006]
- drug development (framework for the development of IspF inhibitors to generate lead compounds of therapeutic potential against microbial pathogens); Escherichia coli [Ramsden 2009]
- medicine (the enzyme is a potential target for antimalarial drugs directed at the nonmevalonate pathway of isoprenoid biosynthesis); Plasmodium falciparum [Rohdich 2001]
- synthesis (preparation of 4-diphosphocytidyl-2C-methyl-D-erythritol 2-phosphate in multigram quantities); Plasmodium sp. [Illarionova 2006]

Names used:
- 2-C-methyl-D-erythritol 2,4-cyclodiphosphate synthase; Vitis vinifera x Vitis vinifera, Vitis vinifera x Vitis riparia, Taxus x media, Mycobacterium tuberculosis [Battilana 2009, Liu 2009, Narayanasamy 2010]
- 2-C-methyl-D-erythritol-2,4-cyclodiphosphate synthase; Rauvolfia verticillata [Zheng 2011]
- 2-methylerythritol 2,4-cyclodiphosphate synthase; Escherichia coli, Mycobacterium tuberculosis, Plasmodium falciparum, Arabidopsis thaliana [Geist 2010]
- 2C-methyl-D-erythritol 2,4-cyclodiphosphate synthase; Stevia rebaudiana [Kumar 2012]
- 2C-methyl-D-erythritol-2,4-cyclodiphosphate synthase; Escherichia coli [Ramsden 2009]
- 2C-methyl-D-erythrol-2,4-cyclodiphosphate synthase; Haemophilus influenzae [Lehmann 2002]
- cMEPP synthase; Hevea brasiliensis [Sando 2008]
- IspDF (bifunctional methylerythritol 4-phosphate cytidyltransferase methylerythritol 2,4-cyclodidiphosphate synthase. Complex formation of IspDF with 4-diphosphocytidyl-2C-methyl-D-erythritol kinase is observed in solution); Agrobacterium tumefaciens [Gabrielsen 2004]
- IspDF (bifunctional methylerythritol 4-phosphate cytidyltransferase methylerythritol 2,4-cyclodidiphosphate synthase.Complex formation of IspDF with 4-diphosphocytidyl-2C-methyl-D-erythritol kinase is observed in solution); Campylobacter jejuni [Gabrielsen 2004]
- IspE (monofunctional enzyme); Escherichia coli [Gabrielsen 2004]
- IspF; Mycobacterium tuberculosis, Escherichia coli, Plasmodium falciparum, Arabidopsis thaliana, Bacillus subtilis [Narayanasamy 2008, Geist 2010, Ramsden 2009, Narayanasamy 2010, Liu 2018]
- MCS; Hevea brasiliensis [Sando 2008]
- MDS; Stevia rebaudiana [Kumar 2012, Mandal 2015]
- ME-CPP synthase; Mycobacterium tuberculosis [Narayanasamy 2010]
- MEC synthase; Escherichia coli [Campbell 2002]
- MECDP synthase; Thermus thermophilus, Shewanella oneidensis [Kishida 2003, Ni 2004]
- MECDP-synthase; Escherichia coli [Takagi 2000]
- MECP; Escherichia coli, Brassica rapa [Sgraja 2005, Jung 2012]
- MECPS; Cephalotaxus harringtonia, Taxus x media [Chen 2008, Liu 2009]
- MECS; Ginkgo biloba, Rauvolfia verticillata [Kim 2006, Zheng 2011]
- YGBB; Vitis vinifera x Vitis vinifera, Vitis vinifera x Vitis riparia [Battilana 2009]
- YgbB protein; Escherichia coli [Takagi 2000, Herz 2000]

References:
[Takagi 2000] Takagi, M.; Kuzuyama, T.; Kaneda, K.; Watanabe, H.; Dairi, T.; Seto, H. Studies on the nonmevalonate pathway: Formation of 2-C-methyl-D-erythritol 2,4-cyclodiphosphate from 2-phospho-4-(cytidine 5'-diphospho)-2-C-methyl-D-erythritol (2000), Tetrahedron Lett., 41, 3395-3398.
[Kishida 2003] Kishida, H.; Wada, T.; Unzai, S.; Kuzuyama, T.; Takagi, M.; Terada, T.; Shirouzu, M.; Yokoyama, S.; Tame, J.R.; Park, S.Y. Structure and catalytic mechanism of 2-C-methyl-D-erythritol 2,4-cyclodiphosphate (MECDP) synthase, an enzyme in the non-mevalonate pathway of isoprenoid synthesis (2003), Acta Crystallogr. Sect. D, 59, 23-31.
[Ni 2004] Ni, S.; Robinson, H.; Marsing, G.C.; Bussiere, D.E.; Kennedy, M.A. Structure of 2C-methyl-D-erythritol-2,4-cyclodiphosphate synthase from Shewanella oneidensis at 1.6 ANG: identification of farnesyl pyrophosphate trapped in a hydrophobic cavity (2004), Acta Crystallogr. Sect. D, D60, 1949-1957.
[Rohdich 2001] Rohdich, F.; Eisenreich, W.; Wungsintaweekul, J.; Hecht, S.; Schuhr, C.A.; Bacher, A. Biosynthesis of terpenoids. 2C-methyl-D-erythritol 2,4-cyclodiphosphate synthase (ispF) from Plasmodium falciparum (2001), Eur. J. Biochem., 268, 3190-3197.
[Campbell 2002] Campbell, T.L.; Brown, E.D. Characterization of the depletion of 2-C-methyl-D-erythritol-2,4-cyclodiphosphate synthase in Escherichia coli and Bacillus subtilis (2002), J. Bacteriol., 184, 5609-5618.
[Richard 2002] Richard, S.B.; Ferrer, J.L.; Bowman, M.E.; Lillo, A.M.; Tetzlaff, C.N.; Cane, D.E.; Noel, J.P. Structure and mechanism of 2-C-methyl-D-erythritol 2,4-cyclodiphosphate synthase. An enzyme in the mevalonate-independent isoprenoid biosynthetic pathway (2002), J. Biol. Chem., 277, 8667-8672.
[Gabrielsen 2004] Gabrielsen, M.; Bond, C.S.; Hallyburton, I.; Hecht, S.; Bacher, A.; Eisenreich, W.; Rohdich, F.; Hunter, W.N. Hexameric assembly of the bifunctional methylerythritol 2,4-cyclodiphosphate synthase and protein-protein associations in the deoxy-xylulose-dependent pathway of isoprenoid precursor biosynthesis (2004), J. Biol. Chem., 279, 52753-52761.
[Steinbacher 2002] Steinbacher, S.; Kaiser, J.; Wungsintaweekul, J.; Hecht, S.; Eisenreich, W.; Gerhardt, S.; Bacher, A.; Rohdich, F. Structure of 2C-methyl-D-erythritol-2,4-cyclodiphosphate synthase involved in mevalonate-independent biosynthesis of isoprenoids (2002), J. Mol. Biol., 316, 79-88.
[Herz 2000] Herz, S.; Wungsintaweekul, J.; Schuhr, C.A.; Hecht, S.; Lüttgen, H.; Sagner, S.; Fellermeier, M.; Eisenreich, W.; Zenk, M.H.; Bacher, A.; Rohdich, F. Biosynthesis of terpenoids: YgbB protein converts 4-diphosphocytidyl-2C-methyl-D-erythritol 2-phosphate to 2C-methyl-D-erythritol 2,4-cyclodiphosphate (2000), Proc. Natl. Acad. Sci. USA, 97, 2486-2490.
[Kemp 2002] Kemp, L.E.; Bond, C.S.; Hunter, W.N. Structure of 2C-methyl-D-erythritol 2,4-cyclodiphosphate synthase: an essential enzyme for isoprenoid biosynthesis and target for antimicrobial drug development (2002), Proc. Natl. Acad. Sci. USA, 99, 6591-6596.
[Lehmann 2002] Lehmann, C.; Lim, K.; Toedt, J.; Krajewski, W.; Howard, A.; Eisenstein, E.; Herzberg, O. Structure of 2C-methyl-D-erythrol-2,4-cyclodiphosphate synthase from Haemophilus influenzae: Activation by conformational transition (2002), Proteins, 49, 135-138.
[Sgraja 2005] Sgraja, T.; Kemp, L.E.; Ramsden, N.; Hunter, W.N. A double mutation of Escherichia coli 2C-methyl-D-erythritol-2,4-cyclodiphosphate synthase disrupts six hydrogen bonds with, yet fails to prevent binding of, an isoprenoid diphosphate (2005), Acta Crystallogr. Sect. F, F61, 625-629.
[Kim 2006] Kim, S.M.; Kuzuyama, T. Cloning and characterization of 2-C-methyl-D-erythritol 2,4-cyclodiphosphate synthase (MECS) gene from Ginkgo biloba (2006), Plant Cell Rep., 8, 829-835.
[Lherbet 2006] Lherbet, C.; Pojer, F.; Richard, S.B.; Noel, J.P.; Poulter, C.D. Absence of substrate channeling between active sites in the Agrobacterium tumefaciens IspDF and IspE enzymes of the methyl erythritol phosphate pathway (2006), Biochemistry, 45, 3548-3553.
[Illarionova 2006] Illarionova, V.; Kaiser, J.; Ostrozhenkova, E.; Bacher, A.; Fischer, M.; Eisenreich, W.; Rohdich, F. Nonmevalonate terpene biosynthesis enzymes as antiinfective drug targets: substrate synthesis and high-throughput screening methods (2006), J. Org. Chem., 71, 8824-8834.
[Baumgartner 2007] Baumgartner, C.; Eberle, C.; Diederich, F.; Lauw, S.; Rohdich, F.; Eisenreich, W.; Bacher, A. Structure-based design and synthesis of the first weak non-phosphate inhibitors for IspF, an enzyme in the non-mevalonate pathway of isoprenoid biosynthesis (2007), Helv. Chim. Acta, 90, 1043-1068.
[Jin 2006] Jin, H.; Gong, Y.; Guo, B.; Qiu, C.; Liu, D.; Miao, Z.; Sun, X.; Tang, K. Isolation and characterization of a 2C-methyl-D-erythritol 2,4-cyclodiphosphate synthase gene from Taxus media (2006), Mol. Biol., 40, 914-921.
[Hsieh 2006] Hsieh, M.; Goodman, H.M. Functional evidence for the involvement of Arabidopsis IspF homolog in the nonmevalonate pathway of plastid isoprenoid biosynthesis (2006), Planta, 223, 779-784.
[Calisto 2007] Calisto, B.M.; Perez-Gil, J.; Bergua, M.; Querol-Audi, J.; Fita, I.; Imperial, S. Biosynthesis of isoprenoids in plants: Structure of the 2C-methyl-D-erythritol 2,4-cyclodiphosphate synthase from Arabidopsis thaliana. Comparison with the bacterial enzymes (2007), Protein Sci., 16, 2082-2088.
[Sando 2008] Sando, T.; Takeno, S.; Watanabe, N.; Okumoto, H.; Kuzuyama, T.; Yamashita, A.; Hattori, M.; Ogasawara, N.; Fukusaki, E.; Kobayashi, A. Cloning and characterization of the 2-C-methyl-D-erythritol 4-phosphate (MEP) pathway genes of a natural-rubber producing plant, Hevea brasiliensis (2008), Biosci. Biotechnol. Biochem., 72, 2903-2917.
[Chen 2008] Chen, J.; Xiao, Y.; Di, P.; Yu, X.; Chen, W.; Zhang, L. Molecular cloning and characterization of a 2C-methyl-D: -erythritol 2,4-cyclodiphosphate synthase gene from Cephalotaxus harringtonia (2008), Mol. Biol. Rep., 36, 1749-1756.
[Narayanasamy 2008] Narayanasamy, P.; Eoh, H.; Crick, D.C. Chemoenzymatic synthesis of 4-diphosphocytidyl-2-C-methyl-D-erythritol: a substrate for IspE (2008), Tetrahedron Lett., 49, 4461-4463.
[Battilana 2009] Battilana, J.; Costantini, L.; Emanuelli, F.; Sevini, F.; Segala, C.; Moser, S.; Velasco, R.; Versini, G.; Stella Grando, M. The 1-deoxy-D: -xylulose 5-phosphate synthase gene co-localizes with a major QTL affecting monoterpene content in grapevine (2009), Theor. Appl. Genet., 118, 653-669.
[Geist 2010] Geist, J.G.; Lauw, S.; Illarionova, V.; Illarionov, B.; Fischer, M.; Graewert, T.; Rohdich, F.; Eisenreich, W.; Kaiser, J.; Groll, M.; Scheurer, C.; Wittlin, S.; Alonso-Gomez, J.L.; Schweizer, W.B.; Bacher, A.; Diederich, F. Thiazolopyrimidine inhibitors of 2-methylerythritol 2,4-cyclodiphosphate synthase (IspF) from Mycobacterium tuberculosis and Plasmodium falciparum (2010), ChemMedChem, 5, 1092-1101.
[Ramsden 2009] Ramsden, N.L.; Buetow, L.; Dawson, A.; Kemp, L.A.; Ulaganathan, V.; Brenk, R.; Klebe, G.; Hunter, W.N. A structure-based approach to ligand discovery for 2C-methyl-D-erythritol-2,4-cyclodiphosphate synthase: a target for antimicrobial therapy (2009), J. Med. Chem., 52, 2531-2542.
[Liu 2009] Liu, W.; Chen, M.; Yang, C.; Yang, Y.; Lan, X.; Liao, Z. A new 2-C-methyl-D-erythritol 2,4-cyclodiphosphate synthase gene from Taxus media: Cloning, characterization and functional complementation (2009), J. Med. Plant Res., 3, 395-402.
[Narayanasamy 2010] Narayanasamy, P.; Eoh, H.; Brennan, P.J.; Crick, D.C. Synthesis of 4-diphosphocytidyl-2-C-methyl-D-erythritol 2-phosphate and kinetic studies of Mycobacterium tuberculosis IspF, a potential drug target (2010), Chem. Biol., 17, 117-122.
[Jung 2012] Jung, Y.; Choi, J.; Sun, J.; Nou, I.; Cho, Y.; Kang, K. Molecular and functional characterization of a Brmecp gene encoding 2-C-methyl-D-erythritol 2,4-cyclodiphosphate synthase from Brassica rapa (2012), J. Plant Biotechnol., 39, 189-195.
[Kumar 2012] Kumar, H.; Singh, K.; Kumar, S. 2C-Methyl-D-erythritol 2,4-cyclodiphosphate synthase from Stevia rebaudiana Bertoni is a functional gene (2012), Mol. Biol. Rep., 39, 10971-10978.
[Zheng 2011] Zheng, Y.; Chen, M.; Yang, C.; Ming, X.; Liu, X.; Lan, X.; Liao, Z. Cloning and characterization of MECS and HDS genes from Rauvolfia verticillata (2011), Plant OMICS, 4, 82-90.
[Liu 2018] Liu, Z.; Jin, Y.; Tao, Y.; Wang, G. Crystal structure of IspF from Bacillus subtilis and absence of protein complex assembly amongst IspD/IspE/IspF enzymes in the MEP pathway (2018), Biosci. Rep., 38, BSR20171370 .
[Mandal 2015] Mandal, S.; Upadhyay, S.; Singh, V.P.; Kapoor, R. Enhanced production of steviol glycosides in mycorrhizal plants a concerted effect of arbuscular mycorrhizal symbiosis on transcription of biosynthetic genes (2015), Plant Physiol. Biochem., 89, 100-106 .